FARP2-NRP1-PlexinA3 complex
Homo sapiens, CORUM

Functions: nervous system development; signaling
Cell line: HEK 293 cells
Purification: coimmunoprecipitation
Reference: PMID 16286926

Subunits (3):
- NRP1 (neuropilin 1): Neuropilin-1
- PLXNA3 (plexin A3): Plexin-A3
- FARP2 (FERM, ARH/RhoGEF and pleckstrin domain protein 2): FERM, ARHGEF and pleckstrin domain-containing protein 2
